# GSK180736A
Type: synthetic organic

Targets:
beta adrenergic receptor kinase 1 [GRK2] (inhibitor, inhibition; pIC50 6.1; human; PMID 33481605)
Rho associated coiled-coil containing protein kinase 1 [ROCK1] (inhibitor, inhibition; pIC50 7.8; human; PMID 17201405)